Estradiol
Oryzias latipes, Comparative Toxicogenomics Database, MeSH D004958

Estradiol results in decreased expression of mRNA:
- ABCB4, ABCC12, ABHD8B, ABRAA, ACE, ACHE, ACTA1A, ADGRG7.1, ADORA2AB, AFP4, AGR2, AIF1L, AK7B, AK8, AKNAD1, AKR1A1A, ALG1, AMN, ANKEF1A, ANKHA, ANKMY1, ANKRD34BA, ANXA2, APOA2, APOA4A, APOBEC2A, APODA.1, APOEA, AQP4, AQP7, ARF3A, ARFGAP3, ARK2CA, ARK2N, ARL3B, ARL5A, ARL6, ARMC3, ASB14B, ASF1BA, ATP1A2A, ATP5IF1B, AURKA, B4GALT5, B9D1, BBS1, BBS10, BBS4, BBS5, BCL2L10, BCO1, BEST1, BGLAPL, BIRC5A, BOLL, BUB1BA, C17H5ORF22, C18ORF32, C1H19ORF67, C1H22ORF23, C1H4ORF33, C21HXORF21, C24H6ORF58, C3-1, C3-2, C3H15ORF48, C9, CA7, CAB39L1, CABP5A, CACNG2A, CALCA, CALY, CAMK2N1, CAPSLB, CATIP, CBX8B, CCDC112, CCDC13, CCDC152, CCDC189, CCDC34, CCDC62, CCDC77, CCDC92, CCNA1, CCNB1, CCNB2, CCSAPA, CDCA8, CDKL5, CDKN2C, CDX1A, CENPK, CENPN, CENPQ, CENPX, CEP41, CERS6, CETN3, CFAP184, CFAP20, CFAP206, CFAP251, CFAP298, CFAP300, CFAP43, CFAP45, CFAP52, CFAP53, CFAP57, CFAP58, CFAP61, CFAP69, CFAP70, CFAP77, CFAP91, CFAP99, CFBL, CFI, CH25HL1.1, CHAC2, CHIA.1, CHIC1, CHMP5A, CHRND, CHS1, CIAO2B, CIB1, CIBAR1, CIDEC, CIMAP1B, CIPCA, CKAP2L, CKS2, CLDN15LA, CLTRN, CLUAP1, CNDP1, CNOT8, CNTD1, COPS7A, COQ10A, CPLANE2, CPLX4A, CPVL, CRACR2AA, CREB3L3A, CSDC2A, CSPP1 (PMID 32622090)
- CTSA, CTSH, CTSLA, CTSZ, CUBN, CUZD1.2, CYP11B, CYP17, CYP3A, DAB2, DAW1, DDC, DDIT4, DEDD, DERL2, DHFR, DIABLOA, DMC1, DNAAF10, DNAAF11, DNAAF2, DNAAF3, DNAH12, DNAH5, DNAI3, DNAJB13, DNAJB6B, DNAJC22, DNAL1, DNAL4, DPCD, DPEP1, DRAXINA, DRC1, DRC2, DRC3, DRC4, DRC5, DRC8, DYNC2LI1, EAF2, EFCAB1, EFCAB7, EFHB, EFHC1, EFHC2, EIF1AD, EIF4EBP3L, ENKD1, ENKUR, ENO1B, ENO4, ENPEP, ENPP4, EPS8L3A, ERICH1, FABP10A, FABP6, FADS2, FAIM2, FAM161B, FAM167AB, FAM187B, FBP1B, FBXL2, FBXL4, FBXO15, FBXO33, FBXO4, FBXO43, FBXO47, FEM1A, FGA, FGB, FGF22, FGF8B, FHL2A, FITM2, FLCN, FLVCR2B, FOLR, FOXJ1A, FTH1B, G6PC1A.2, GALCB, GDA, GDAP2, GDF3, GLB1, GLDC, GMNN, GMPR, GNB3A, GNB3B, GNGT2B, GOSR1, GOT1, GPN2, GPR19, GRM6A, GSTT1A, HABP2, HAMP, HAX1, HEBP2, HEPACAMA, HEXB, HID1B, HOXC12A, HPXA, HSC70, HSF5, HSPB11, IFI30, IFT20, IFT43, IFT46, IFT52, IFT81, IGFALS, INCENP, IQCE, IQCK, IQUB, ISCA1, JAGN1, JAKMIP1, JAM3A, JPH1A, JTB, KANSL1L, KANSL2, KATNAL1, KATNAL2, KCNMB4, KIF23, KIF27, KIF5B, KIZ, KLHDC1, KLHL31, KLHL5, KNSTRN, LARP7, LCA5, LGALS2B, LGMN, LHX6A, LHX8A, LIN37 (PMID 32622090)
- LIPCA, LMBR1, LNPK, LRGUK, LRP12, LRRC18B, LRRC43, LRRC51, LRRC56, LRRC73, LSM11, LYVE1A, LZTFL1, MACO1A, MAD2L1, MAFA, MAFBB, MAG, MAJIN, MAP9, MAPK15, MAPK8IP3, MAPRE3B, MCMDC2, MCRIP1, MDH1B, MDM2, ME1, MED26, MEIOB, MELTF, MEP1A.1, MFSD12, MGST3B, MIBP, MKNK2B, MKRN1, MKRN4, MLF1, MMP13B, MNS1, MORN2, MORN5, MRPL52, MRPL58, MSRB2, MSX2B, MTTP, MXD1, MYCBPAP, NAALAD2, NADKB, NAGA, NAPEPLD, NBL1, NDE1, NDNL2, NECAP1, NEK2, NELL2, NEU1, NICN1, NME3, NME9, NMT2, NPHP1, NPL, NR1D4A, NR4A1, NSG2, NSL1, NSMCE1, NSMCE2, NSMCE4A, NTMT2, NUB1, NUF2, ODAD2, ODAD3, ODF2A, OSCP1B, OSR1, OTOS, OXNAD1, P2RX1, PACRG, PANE1, PARP11, PAX3, PCGF3, PCLAF, PCYT1BB, PDE6GB, PDIK1L, PDZK1, PELI1B, PEX19, PIM2, PLBD1A, PLD6, PLD7, PLLP, PNP5B, PNP6, POC1B, POC5, POLR1G, POLR2I, POLR2M, PPIL6, PPM1BB, PPP1R42, PPT1, PPT2B, PSAP, PSMF1, PSMG1, PTCHD3A, PTTG1, RAB30, RAB3IL1, RABL2, RAD21L1, RAD23B, RAD51AP1, RALBA, RASSF10B, RBP4L, RGS9BP, RHBDD1, RHO, RIBC1, RIMOC1, RLBP1A, RLBP1B, RNASEKA, RNF212B, RNF26, ROPN1L, RPE65A, RPGRB, RSPH1, RSPH14, RSPH3, RSPH4A, RSPH9, S1PR3A, SARM1, SCPEP1, SDSL (PMID 32622090)
- SEC62, SEPTIN3, SEPTIN4B, SEPTIN5A, SEPTIN6, SERP2, SERPINC1, SERPINF2B, SERPING1, SF3B6, SGK3, SHQ1, SI, SIKE1, SIMC1, SLC12A1, SLC13A2, SLC13A3, SLC13A5B, SLC15A2, SLC16A7, SLC1A1, SLC1A9, SLC22A13B, SLC25A19, SLC25A33, SLC25A48, SLC2A15B, SLC2A2, SLC35E4, SLC35F6, SLC38A9, SLC44A4, SLC49A4, SLC5A9, SLC7A7, SLC7A9, SMAP1, SMIM10, SNX10B, SOD1, SOST, SOWAHCA, SPACA6, SPAG6, SPAG8, SPATA17, SPATA22, SPDL1, SPDYA, SPEF1, SPIRE2, SPNS3, SPO11, STK33, STK39, SUN2, SWT1, SYBL1, SYCP1, SYNDIG1L, TCN2, TCTA, TCTN1, TDO2A, TEKT1, TEKT2, TEKTL1, TEX47, TFEB, TM2D1, TM2D2, TM4SF5, TM6SF2A, TMCC1B, TMCO6, TMEM106BA, TMEM106C, TMEM107, TMEM130, TMEM134, TMEM17, TMEM218, TMEM231, TMEM38B, TMEM67, TMEM80, TMEM81, TNK2A, TPGS1, TPGS2, TPTE, TRAF3IP1, TRAPPC14, TRDN, TRIM107, TROAP, TSNAXIP1, TSPAN3B, TUSC3, UBAC1, UBE2C, UBE2D4, UBE2G1A, UBE2S, UBE2T, UBFD1, ULK3, UNC93A, UTP23, VRK1, VSX2, WDR41, WDR54, WDR82, WDR93, WRAP73, XDH, XKR9, XRRA1, YOD1, YPEL5, ZDHHC11, ZNF511, ZNHIT2, ZPLD1A (PMID 32622090)
- AFG1L, GLYR1, METTL16, PROS1 (PMID 25611945)
- GNRH1, GNRH2, GNRH3 (PMID 22497783)
- ESR1, FSHR (PMID 32940650)

Estradiol results in increased expression of mRNA:
- ABCA2, ABCC6A, ABCF3, ACTN1, ADAMTS15A, ADAMTSL4, ADCY5, ADD3B, ADGRA2, ADGRF3B, ADPGK, AGO3B, AGR1, AGRN, AIFM3, ANKRD27, ANKRD44, ANOS1, ANTXR1, ANTXR1C, ANXA14, ARHGEF9, ARID1B, ARID6, ARL4C, ARNTL2, ARSJ, ASAP2B, ASCC3, ATP2A2B, ATP8B1, ATRN, BAIAP3, BARX2, BCL11BA, BCL11BB, BGNB, BIRC6, BMP4, BMP8A, BNC2, BOC, BRINP2, BTBD11B, C1QTNF6B, CA15B, CACHD1, CALCR, CAMK1B, CAMK2D1, CAPN1, CAPN12, CAPN9, CASKIN2, CBFB, CCKBRA, CD248A, CDC42BPB, CDCP1B, CDH11, CDH2, CDH6, CDON, CHD9, CHL1B, CHRNA2B, CLASP2, CLCF1, CLDN1, CLDN19, CLIC3, CLMNB, CLMPB, CLOCKA, CLTCL1, CLUHA, COL10A1A, COL10A1B, COL12A1A, COL12A1B, COL4A5, COL5A1, COL6A2, COL6A3, COL6A6, COTL1, CPDA, CRABP1A, CRB2B, CROCC2, CSPG4, CTNNA1, CXCR2, DCHS1B, DDR2L, DGKQ, DHRS3B, DHX38, DIP2A, DIP2C, DISP1, DLX3B, DLX4B, DLX6A, DNMT3BB.1, DOCK7, DPP9, DSE, DSG2L, DSP, ECE2B, EFNB1, EFS, EGFL6, EHF, ELA3L, ELNA, ELP1, EMILIN1, EMILIN1A, ENTPD5A, EPGN, EPHA2B, EPHA3, EPHA7, EPHA8, EPHB3, ESR2A, ESRP1, ESYT3, EVPLB, EVX1, EZRB, F13A1B, FAM83B, FAT4, FBLN1, FBN3, FGF7, FGFR2, FGFR3, FGFRL1A, FIGN, FKBP9, FLNA, FLNC, FLRT2, FN1A, FNDC3BA, FOSAB (PMID 32622090)
- FOXP4, FTR83, FUT9C, G3BP1, GALNT5, GDF10A, GDPD2, GFRA4B, GGT5A, GJB9B, GLI1, GPAM, GPRC5C, GREB1L, GRHL1, GRHL2A, GRHL3, GUCY1A2, HDAC7A, HEYL, HIC1, HIPK2, HOXB13A, HOXB9A, HPDB, HPGD, HSD11B2, HSD17B12A, HSPG2, HTR2CL1, IARS1, IGFBP5A, INHBB, IRX1A, IRX3A, IRX5A, ISM1, ITGA5, ITGB1A, ITGB3A, JAG1B, JAKMIP2, JUNBB, JUPA, KCND1, KCNJ15, KIF5AB, KLF5A, KLHL4, KREMEN1, KRT98, LAMB2, LAMB2L, LAMC1, LAMC3, LARS1B, LLGL1, LMNA, LMX1BB, LONRF3, LOX, LPP, LRP6, LRPAP1, LRRC32, LRRC8C, LRRN3, LTB4R2A, LTBP3, MAMDC2, MAN2A2, MAPK12A, MARVELD2B, MED23, MEGF10, MEGF6B, MEIS1, MID1IP1, MMP15A, MMP2, MMP28, MN1B, MON2, MPL, MPPE1, MRC2, MRVI1, MTCL2, MYADMB, MYCLB, MYH11A, MYH9, MYLKB, MYO1C, MYOCD, MYOF, MYRF, MYRIPB, NDST2A, NECTIN2, NEFLA, NEO1A, NET1, NFIC, NFIL3-2, NFIL3-5, NIBAN2A, NID1A, NID2A, NKPD1, NOD2, NOLC1, NOMO, NOTCH3, NPR2, NPTX1, NR0B1, NR2F5, NRP1A, NRP2A, NT5C2B, OCLNA, OCLNB, ODC1, PAK6, PALMDB, PANX3, PAPLNA, PAPLNB, PAQR5B, PBX3B, PCDH10A, PCDH19, PDGFRA, PDZD8, PEAR1, PGR, PHEX, PIEZO2, PKDCCB, PKP2, PKP3A, PLA2G4AB, PLECA, PLEK2, PLEKHA7, PLEKHG5B, PLEKHG6, PLEKHH1, PLEKHS1 (PMID 32622090)
- PLOD2, PLPPR4, PLXDC2B, PODXL, POF1B, PPARGC1A, PPFIA1, PPL, PPM1E, PPP1R14AA, PPP5C, PREP, PREX1, PRICKLE1A, PRKD2, PROM2, PRRC1, PRSS35, PSKH1, PTBP1B, PTCH1, PTGS2B, PTK7B, PTPN7, PXDN, QUOB, RAB25, RABL6B, RC3H1B, RHBG, RHCGA, RHCGB, RHPN2, RNF43, ROCK2A, ROR1, RORCB, RPS6KA1, RRP12, RSPO3, RUNX2B, RUNX3, S100P, S1PR5B, SCINLB, SCUBE1, SCUBE3, SEC16A, SEC23IP, SEC31A, SEMA3AA, SEMA3BL, SEMA3FA, SEMA5A, SEMA6BB, SERPINH1B, SIPA1L2, SKIA, SLC16A6B, SLC22A7A, SLC27A6, SLC2A4, SLC38A4, SLC6A13, SLC8A4B, SLCO2B1, SLIT2, SLIT3, SMPD3, SMTNA, SNED1, SNTB2, SOX3, SOX6, SOX8A, SP7, SP8B, SP9, SPACA4L, SPP1, SREBF2, STAC, STX11B.1, SULF1, SYNPO2, TBX5, TBXA2R, TFAP2C, TGFB5, TGFBI, TGM1L1, TGM2B, THBS1, THBS1B, THBS4B, TJP1A, TLCD1, TLL1, TLN1, TLN2B, TMEM119A, TMEM200A, TMEM59L, TMPRSS4A, TMTC2B, TNFSF12, TNIKA, TNS3, TP63, TPBG1B, TRABD2A, TRPM5, TRPM6, TSHZ3B, TSR1, TTYH3B, TUBA5, USP10, USP49, VGLL4L, VIT, WDR1, WDR32, WNT10A, WNT4, WNT7AA, WNT9B, YEATS2, ZFHX3B, ZFPM1, ZNF521, ZNF703 (PMID 32622090)
- DNMT1, DNMT3AA, FSHB, GNRH-R2, KISS1, KISS1RA, KISS1RB, KISS2, LHB, STAR (PMID 32940650)
- 1-SF, VIT-6 (PMID 18595403)
- CYP19A1, TP53 (PMID 14595849)
- DAP, PGRMC1 (PMID 25611945)
- ERB2, ESR2 (PMID 21145966)
- VTG1, VTG2 (PMID 21216354)
- ESR1 (PMID 17327697)
- OL-VIT1 (PMID 16323805)
- VTG6 (PMID 26086576)

Estradiol results in decreased expression of protein:
- FMO1, FMO3 (PMID 12151634)
- CYP3A40 (PMID 17317329)

Estradiol affects the expression of mRNA:
- DNMT3BA, GNRH1 (PMID 32940650)

Estradiol results in increased expression of protein:
- FMO1, FMO3 (PMID 12151634)

Estradiol affects the activity of protein:
- CYP3A40 (PMID 17317329)

Estradiol results in increased activity of protein:
- ESR1 (PMID 22000336)

Interactions in context:
- [metolachlor co-treated with Estradiol] results in increased expression of DIO2 mRNA (PMID 21081129)
- afimoxifene inhibits the reaction [Estradiol results in increased expression of ESR1 mRNA] (PMID 34725835)
- cyanazine inhibits the reaction [Estradiol results in increased expression of ESR1 mRNA] (PMID 34725835)
- Phenytoin inhibits the reaction [Estradiol results in increased expression of ESR1 mRNA] (PMID 34725835)
- [metolachlor co-treated with Estradiol] results in increased expression of THRA mRNA (PMID 21081129)
- [metolachlor co-treated with Estradiol] results in increased expression of THRB mRNA (PMID 21081129)

Effects on cell and tissue processes:
- Estradiol results in increased DNA methylation, in Testis (PMID 32940650)
- [Estradiol results in increased DNA methylation] which results in decreased methylation of 5-Methylcytosine, in Testis (PMID 32940650)
- Estradiol results in decreased hatching, in Ovum (PMID 12092592)
- Estradiol results in increased negative regulation of fertilization, in Ovum (PMID 33486801)
